Curated chemical-gene interactions, Comparative Toxicogenomics Database
Organism: Homo sapiens

The compound binds to protein:
- IL6ST (PMID 32940862)

The compound results in decreased activity of protein:
- IL6ST (PMID 35623502)

Interactions in context:
- the compound promotes the reaction [[Nickel co-treated with lipopolysaccharide, E. coli O26-B6] results in increased expression of CEBPB protein] (PMID 35623502)
- the compound promotes the reaction [[Nickel co-treated with lipopolysaccharide, E. coli O26-B6] results in increased expression of IL6 mRNA] (PMID 35623502)
- the compound promotes the reaction [[Nickel co-treated with lipopolysaccharide, E. coli O26-B6] results in increased secretion of IL6 protein] (PMID 35623502)
- the compound promotes the reaction [[Nickel co-treated with lipopolysaccharide, E. coli O26-B6] results in increased phosphorylation of STAT3 protein] (PMID 35623502)

Effects on cell and tissue processes:
- the compound results in decreased cell cycle process, in Breast, Cell Line, Tumor (PMID 19221468)
- the compound results in decreased cell cycle process, in Colon, HT29 Cells (PMID 19221468)
- the compound results in increased negative regulation of G0 to G1 transition, in Breast, Cell Line, Tumor (PMID 19221468)
- the compound results in increased negative regulation of G0 to G1 transition, in Colon, HT29 Cells (PMID 19221468)
- the compound results in increased positive regulation of apoptotic process, in Ovary, Cell Line, Tumor (PMID 19221468)
- the compound results in increased positive regulation of apoptotic process, in Breast, Cell Line, Tumor (PMID 19221468)

Compound: N'-(7-fluoroH-pyrrolo(1,2-a)quinoxalin-4-yl)pyrazine-2-carbohydrazide (MeSH C544427)
